Candidate Homo sapiens genes, from OCR of the figure and alias matching: PAH, LITAF

Caption: The biodegradation network reconstruction was performed as described in . Briefly, predicted open reading frames (ORFs) in the DNA or 16S rRNA-derived meta-sequences were filtered by score (>45) and e-value (<10e−3) according to their similarity to the sequences of key aromatic catabolic gene families involved in the degradation of aromatic pollutants and alkanes. After a manual check, a final list of gene sequences encoding enzymes potentially involved in degradation was prepared. For network reconstruction, each sequence was assigned to a metabolic substrate and a product with an assigned code, and the putative substrates and products processed in the sample were connected, creating a metabolic network using appropriate scripts and commands (for details, see ). The rel. ab. of each catabolic gene assigned to degradation reactions, as represented by the thickness of the lines in the figure, and the complete list of substrates possibly degraded by the communities are summarized in . Confidence greater than 90% as indicated in . Note that rel. ab. refers to the total number of genes in a given sample to avoid artifacts due to differences in sample size. The codes for the chemical species in each pathway are as described in and .
Paper: Bacterial population and biodegradation potential in chronically crude oil-contaminated marine sediments are strongly linked to temperature. Rafael Bargiela, et al. Sci Rep. 2015;5:11651. PMC4484246, Figure 3
Pathway figure: Bacterial population and biodegradation potential in chronically crude oil-contaminated marine sediments are strongly linked to temperature
